Role of pyruvate in neurodegeneration
Regulation of pyruvate metabolism and human disease. Lawrence R. Gray, et al. Cell Mol Life Sci. 2014;71(14):2577-2604. PMC4059968, F4

Role of pyruvate in neurodegeneration. Normal metabolic pathways of astrocyte and neuronal metabolism and pathological pathways of Alzheimer’s’s and Parkinson’s disease are drawn with black arrows. The gray arrows show the therapeutic pathway of exogenous pyruvate administration. In Alzheimer’s disease, ROS activates BACE1 and stabilizes HIF-1α, which further upregulates BACE1 levels. BACE1 produces Aβ, which has been shown to activate membrane-bound NADPH-oxidase leading to increased ROS production. HIF-1α also increases PDK levels leading to an inhibition of PDH. Peroxidation of lipids by ROS creates acrolein, which further inhibits PDH. Accumulation of Aβ has been shown to decrease glucose uptake by astrocytes, through a yet to be defined mechanism. The decrease in glucose uptake leads to a decrease in ATP fueling the Na/K ATPase, which is coupled to EAAT in order to clear glutamate from the synapse. The lingering glutamate in the synapse causes excitatory neurotoxicity. In Parkinson’s disease, the metabolism of DA by the outer mitochondrial membrane-bound MAO creates ROS. Furthermore, in Parkinson’s disease, PGC-1α, the transcription factor regulating election transport chain and pyruvate metabolism enzymes, is downregulated leading to decreased pyruvate metabolism. MPC mitochondrial pyruvate carrier, PYR pyruvate metabolism gene set, NADPH OX NADPH oxidase, MAO monoamine oxidase, DAT dopamine transporter, DA dopamine, NMDA-R NMDA receptor, EAAT excitatory amino acid transporter
